WNT signaling activation in leukocytes
WNT Signaling in Tumors: The Way to Evade Drugs and Immunity. Elena Martin-Orozco, et al. Front Immunol. 2019;10:2854. PMC6934036, F2

WNT signaling activation in leukocytes. Canonical WNT signaling promotes T cell lymphopoiesis and regulates peripheral T cell activation and differentiation. Thus, canonical WNT activity promotes differentiation into the TH2 and TFH subsets. Regulatory T (Tr) cells survival is also promoted by the canonical WNT pathway. Nevertheless, TCF1 limits the suppressive activity exerted by Tr in the effector T cell population. Finally, WNT/β-catenin activation is essential for the development of innate lymphoid cells (ILCs) natural killer (NK) cells and DC differentiation. Conversely, non-canonical WNT signaling induces the secretion of IL-12 by dendritic cells favoring TH1 responses. CLP, Common lymphoid progenitor; CMP, Common myeloid progenitor; DC, Dendritic cell; ILC, Innate lymphoid cell; iTr, induced regulatory T cell; HSC, hematopoietic stem cell; NK, Natural killer; TFH, T follicular helper cell; TH, T helper. Created with BioRender.com.
